Organism: Homo sapiens

Steps (the source gives no order; links and order are inferred where one step's product is used by another):

1.
Reaction: U1 snRNP + pre-mRNA => U1 snRNP/pre-mRNA
Location: nucleus
Where:
  U1 snRNP = complex of U1-C (SNRPC), U1-A (SNRPA), 70K (SNRNP70), Sm Core
  U1 snRNP/pre-mRNA = complex of U1-C (SNRPC), U1-A (SNRPA), pre-mRNA, 70K (SNRNP70), Sm Core
Leads to: step 2, step 3, step 4

2. Complex assembly
Reaction: U2 snRNP + U1 snRNP/pre-mRNA => U1 snRNP/U2 snRNP/pre-mRNA
Location: nucleus
Catalyst: SC35 (SRSF2)
Where:
  U2 snRNP = complex of U2-A (SNRPA1), U2-B (SNRPB2), Sm Core
  U1 snRNP/U2 snRNP/pre-mRNA = complex of U1-C (SNRPC), U1-A (SNRPA), U2-A (SNRPA1), pre-mRNA, 70K (SNRNP70), U2-B (SNRPB2), 2 Sm Core
Leads to: step 6

3. Complex assembly
Reaction: U2 snRNP + U1 snRNP/pre-mRNA => U1 snRNP/U2 snRNP/pre-mRNA
Location: nucleus
Catalyst: U2AF2
Leads to: step 6

4. Complex assembly
Reaction: U2 snRNP + U1 snRNP/pre-mRNA => U1 snRNP/U2 snRNP/pre-mRNA
Location: nucleus
Catalyst: U2AF1
Leads to: step 6

5. Complex assembly
Reaction: 3 U6 snRNP [nucleus] => U4 snRNP/U5 snRNP/U6 snRNP
Where:
  U6 snRNP = complex of Sm Core
  U4 snRNP/U5 snRNP/U6 snRNP = complex of 3 Sm Core
Leads to: step 6

6. Complex assembly
Reaction: U4 snRNP/U5 snRNP/U6 snRNP + U1 snRNP/U2 snRNP/pre-mRNA [nucleus] => U1 snRNP/U2 snRNP/U4 snRNP/U5 snRNP/U6 snRNP/pre-mRNA [nucleus]
Where:
  U1 snRNP/U2 snRNP/U4 snRNP/U5 snRNP/U6 snRNP/pre-mRNA = complex of U1-C (SNRPC), U1-A (SNRPA), U2-A (SNRPA1), pre-mRNA, 70K (SNRNP70), U2-B (SNRPB2), 5 Sm Core

Genes (8): SNRNP70, SNRPA, SNRPA1, SNRPB2, SNRPC, SRSF2, U2AF1, U2AF2

These steps make up the pathway: spliceosomal assembly
BioCarta (as imported by the Pathway Interaction Database) smpathway